Acyl-coenzyme A dehydrogenase (fadE, b0221, UniProt Q47146); also called ACDH

Organism: Escherichia coli K-12 MG1655
EC: 1.3.8.7, 1.3.8.8
General function: Involved in acyl-CoA dehydrogenase activity
Specific function: Catalyzes the dehydrogenation of acyl-CoA

Reactions
Butyryl-CoA + FAD <=> Crotonoyl-CoA + FADH2 (PMID 21988831)
Butanoyl-CoA + FAD <=> FADH2 + Crotonoyl-CoA
a 2,3,4-saturated fatty acyl CoA + ETF-Oxidized => a trans-2-enoyl-CoA + ETF-Reduced

Metabolites
(2E)-Decenoyl-CoA; (2E)-Dodecenoyl-CoA; (2E)-Hexadecenoyl-CoA; (2E)-Octenoyl-CoA; (2E)-Tetradecenoyl-CoA; Butyryl-CoA; Crotonoyl-CoA; Decanoyl-CoA (N-C10:0CoA); FAD; FADH2; Hexanoyl-CoA; Lauroyl-CoA; Octanoyl-CoA; Palmityl-CoA; Stearoyl-CoA; Tetradecanoyl-CoA; trans-2-Hexenoyl-CoA; Trans-Octadec-2-enoyl-CoA

Gene Ontology
Function: acyl-CoA dehydrogenase activity; adenyl nucleotide binding; binding; catalytic activity; FAD or FADH2 binding; nucleoside binding; oxidoreductase activity; oxidoreductase activity, acting on the CH-CH group of donors; purine nucleoside binding
Process: carboxylic acid metabolic process; cellular metabolic process; fatty acid beta-oxidation; fatty acid beta-oxidation using acyl-CoA dehydrogenase; fatty acid catabolic process; fatty acid metabolic process; metabolic process; monocarboxylic acid metabolic process; organic acid metabolic process; oxidation reduction; oxoacid metabolic process

References
PMID 9278503, PMID 12057976, PMID 16738553